MNXR201652: reaction in the MetaNetX namespace

Reaction: (R)-2-hydroxyglutarate [side 1] + 3 Na(+) [side 1] = (R)-2-hydroxyglutarate [side 2] + 3 Na(+) [side 2]
Mass and charge balanced. Transport between compartments.
Compounds:
- (R)-2-hydroxyglutarate (MNXM1094088; chebi:15801), C5H6O5, charge -2, SMILES O=C([O-])CC[C@@H](O)C(=O)[O-]
- Na(+) (MNXM27; chebi:29101), Na, charge 1, SMILES [Na+]

The same reaction in each source database:
- Rhea 71963: (R)-2-hydroxyglutarate(out) + 3 Na(+)(out) = (R)-2-hydroxyglutarate(in) + 3 Na(+)(in)
